arxa (ZFIN:ZDB-GENE-990415-15)
Organism: Danio rerio
Type: Gene Ontology causal activity model

Annotated activities:
- arxa acts causally upstream of or within telencephalon development [mutant phenotype: PMID 26337422]
- arxa acts causally upstream of or within neuron development [mutant phenotype: PMID 22728160]
- arxa acts causally upstream of or within thalamus development [mutant phenotype: PMID 26337422]
- arxa acts causally upstream of or within pancreatic A cell development [mutant phenotype: PMID 23244389]
- arxa acts causally upstream of or within subthalamus development [mutant phenotype: PMID 22728160]